Reaction: NADP+ + Dihydrofolate <-> H+ + NADPH + Folate (SABIO-RK)

Bos taurus: dihydrofolate reductase (EC 1.5.1.3), DHFR (P00376). Source: 13C and 15N nuclear magnetic resonance evidence of the ionization state of substrates bound to bovine dihydrofolate reductase (PMID 2322563).
  - Folate + NADPH + H+ => Dihydrofolate + NADP+; pH 6; concentration(NADPH) 0.0002 M, kcat 0.15 ± 0.003 s^-1, Km(Folate) 4.28e-06 ± 3.1e-07 M
Lactobacillus casei: dihydrofolate reductase (EC 1.5.1.3), folA (P00381). Source: A kinetic study of wild-type and mutant dihydrofolate reductases from Lactobacillus casei (PMID 2505841).
  - Folate + H+ + NADPH => Dihydrofolate + NADP+; rate law Michaelis-Menten; recombinant; 25 °C; kcat 0.074 ± 0.01 s^-1, concentration(Folate) 1e-06 to 5e-05 M, concentration(NADPH) 5e-05 M, kcat/Km(Folate) 5e+04 ± 1e+04 M^-1 s^-1
  - NADPH + Folate + H+ => Dihydrofolate + NADP+; Kd(Folate) 9e-06 ± 2e-06 M
  - Folate + NADPH + H+ => NADP+ + Dihydrofolate; Kd(Folate) 2.8e-05 ± 3e-06 M
Leishmania tarentolae: dihydrofolate reductase (EC 1.5.1.3), PTR1 (P42556). Source: Pterin and folate reduction by the Leishmania tarentolae H locus short-chain dehydrogenase/reductase PTR1 (PMID 9186479).
  - H+ + NADPH + Folate => Dihydrofolate + NADP+; rate law Michaelis-Menten; recombinant; pH 6, 22 °C; Km(Folate) 8.5e-05 ± 7.6e-06 M, Vmax 8.333e-07 ± 1.667e-07 mol s^-1 g^-1, concentration(NADPH) 0.0001 M
Leishmania tarentolae: pteridine reductase (EC 1.5.1.33).
  - Folate + H+ + NADPH => Dihydrofolate + NADP+; rate law Michaelis-Menten; recombinant; pH 6, 25 °C; concentration(NADPH) 0.0002 M, kcat 0.22 ± 0.1 s^-1, kcat/Km(Folate) 2e+04 M^-1 s^-1, Km(Folate) 1.2e-05 ± 7e-06 M